Tricarboxylic acid cycle in Mycobacterium avium

Class: Carbohydrate metabolism

Sub-pathway: isocitrate from oxaloacetate
Step 2 of 2: Aconitate hydratase A, gene acn, UniProt O08451, EC 4.2.1.3, 4.2.1.99
  citrate = D-threo-isocitrate [RHEA:10336]
  (2S,3R)-3-hydroxybutane-1,2,3-tricarboxylate = 2-methyl-cis-aconitate + H2O [RHEA:17941]
  Cofactors: [4Fe-4S] cluster
  Function: Involved in the catabolism of short chain fatty acids (SCFA) via the tricarboxylic acid (TCA)(acetyl degradation route) and probably via the 2-methylcitrate cycle I (propionate degradation route). Catalyzes the reversible isomerization of citrate to isocitrate via cis-aconitate. The apo form of AcnA functions as a RNA-binding regulatory protein. Could catalyze the hydration of 2-methyl-cis-aconitate to yield (2R,3S)-2-methylisocitrate.
  Evidence for the pathway: by similarity
